Action of tirbanibulin in the prevention of non-melanoma skin cancer (NMSC)
Chemoprevention in Skin Cancer: What Advice?. Ariadna Ortiz-Brugués, et al. Cancers (Basel). 2026 Feb;18(3). PMC12896719, F11

Mechanisms of action of tirbanibulin in the prevention of non-melanoma skin cancer (NMSC). Tirbanibulin inhibits microtubule polymerization and Src kinase-dependent signaling in atypical keratinocytes within actinically damaged skin. Disruption of microtubule dynamics induces mitotic arrest and apoptosis, while Src kinase inhibition suppresses downstream pathways involved in keratinocyte proliferation and survival. These combined effects result in selective elimination of dysplastic keratinocyte clones with a limited inflammatory response, contributing to control of field cancerization and reduction in NMSC risk
